L-histidine biosynthesis in Chlorobaculum parvum (strain DSM 263 / NCIMB 8327) (Chlorobium vibrioforme subsp. thiosulfatophilum)

Class: Amino-acid biosynthesis

Sub-pathway: L-histidine from 5-phospho-alpha-D-ribose 1-diphosphate
Step 1 of 9: ATP phosphoribosyltransferase, gene hisG (Cpar_0247), UniProt B3QR09, EC 2.4.2.17
  1-(5-phospho-beta-D-ribosyl)-ATP + diphosphate = 5-phospho-alpha-D-ribose 1-diphosphate + ATP [RHEA:18473]
  Cofactors: Mg(2+)
  Regulation: Feedback inhibited by histidine.
  Location: Cytoplasm
  Evidence for the pathway: by sequence model
Step 3 of 9: Phosphoribosyl-AMP cyclohydrolase, gene hisI (Cpar_0458), UniProt B3QLJ0, EC 3.5.4.19
  1-(5-phospho-beta-D-ribosyl)-5'-AMP + H2O = 1-(5-phospho-beta-D-ribosyl)-5-[(5-phospho-beta-D-ribosylamino)methylideneamino]imidazole-4-carboxamide [RHEA:20049]
  Cofactors: Mg(2+), Zn(2+)
  Location: Cytoplasm
  Evidence for the pathway: by sequence model
Step 4 of 9: 1-(5-phosphoribosyl)-5-[(5-phosphoribosylamino)methylideneamino] imidazole-4-carboxamide isomerase, gene hisA (Cpar_0471), UniProt B3QLK3, EC 5.3.1.16
  1-(5-phospho-beta-D-ribosyl)-5-[(5-phospho-beta-D-ribosylamino)methylideneamino]imidazole-4-carboxamide = 5-[(5-phospho-1-deoxy-D-ribulos-1-ylimino)methylamino]-1-(5-phospho-beta-D-ribosyl)imidazole-4-carboxamide [RHEA:15469]
  Location: Cytoplasm
  Evidence for the pathway: by sequence model
Step 5 of 9: Imidazole glycerol phosphate synthase subunit HisF, gene hisF (Cpar_1605), UniProt B3QQ00, EC 4.3.2.10
  5-[(5-phospho-1-deoxy-D-ribulos-1-ylimino)methylamino]-1-(5-phospho-beta-D-ribosyl)imidazole-4-carboxamide + L-glutamine = D-erythro-1-(imidazol-4-yl)glycerol 3-phosphate + 5-amino-1-(5-phospho-beta-D-ribosyl)imidazole-4-carboxamide + L-glutamate + H(+) [RHEA:24793]
  Location: Cytoplasm
  Evidence for the pathway: by sequence model
Step 6 of 9: Imidazoleglycerol-phosphate dehydratase, gene hisB (Cpar_0701), UniProt B3QMG8, EC 4.2.1.19
  D-erythro-1-(imidazol-4-yl)glycerol 3-phosphate = 3-(imidazol-4-yl)-2-oxopropyl phosphate + H2O [RHEA:11040]
  Location: Cytoplasm
  Evidence for the pathway: by sequence model
Step 7 of 9: Histidinol-phosphate aminotransferase, gene hisC (Cpar_1261), UniProt B3QP11, EC 2.6.1.9
  L-histidinol phosphate + 2-oxoglutarate = 3-(imidazol-4-yl)-2-oxopropyl phosphate + L-glutamate [RHEA:23744]
  Cofactors: pyridoxal 5'-phosphate
  Evidence for the pathway: by sequence model
Step 8 of 9: Histidinol-phosphatase, gene hisN (Cpar_0733), UniProt P56160, EC 3.1.3.15
  L-histidinol phosphate + H2O = L-histidinol + phosphate [RHEA:14465]
  Cofactors: Mg(2+)
  Function: Catalyzes the dephosphorylation of histidinol-phosphate to histidinol, the direct precursor of histidine.
